A KEGG ortholog group

Pathways:
* ABC transporters (map02010)

Functional classification:
* KEGG Orthology (KO) > Brite Hierarchies > Protein families: signaling and cellular processes > Transporters
* Transporters > ABC transporters, prokaryotic type > Saccharide, polyol, and lipid transporters > Methyl-galactoside transporter

This ortholog is methyl-galactoside transport system permease protein.
KEGG ortholog K10541
Symbol: mglC

Genes in model organisms:
* Escherichia coli K-12 MG1655: mglC

Cross-references:
* COG: COG4211
* TC: 3.A.1.2.3

References:
* Hogg RW et al. Nucleotide sequence and analysis of the mgl operon of Escherichia coli K12. Mol Gen Genet 229:453-9 (1991) PMID:1719366
* Wilson DB. Properties of the entry and exit reactions of the beta-methyl galactoside transport system in Escherichia coli. J Bacteriol 126:1156-65 (1976) PMID:780342
* Harayama S et al. Characterization of the mgl operon of Escherichia coli by transposon mutagenesis and molecular cloning. J Bacteriol 153:408-15 (1983) PMID:6294056
